Saccharomyces cerevisiae S288C: enzymatic reactions outside pathways, EC 4.3

Source: YeastCyc

Reactions:
- (3S)-3-hydroxy-L-aspartate <=> oxaloacetate + ammonium (EC 4.3.1.16; 4.3.1.16-RXN)
   enzyme: Serine Racemase, encoded by SRY1 (YKL218C)
- canavaninosuccinate <=> L-canavanine + fumarate (EC 4.3.2.1; RXN-22)
   enzyme: argininosuccinate lyase, encoded by ARG4 (YHR018C)
- L-threonine => 2-oxobutanoate + ammonium (EC 4.3.1.19; THREDEHYD-RXN)
   enzyme: threonine ammonia-lyase, encoded by ILV1 (YER086W)
   enzyme: L-threonine deaminase, encoded by CHA1 (YCL064C)
- D-serine => pyruvate + ammonium (EC 4.3.1.18; DSERDEAM-RXN)
   enzyme: D-serine dehydratase, encoded by DSD1 (YGL196W); cofactors: pyridoxal 5'-phosphate; evidence: experimental, PMID 17869212
- L-serine => pyruvate + ammonium (EC 4.3.1.17; 4.3.1.17-RXN)
   enzyme: L-serine/L-threonine ammonia-lyase, encoded by CHA1 (YCL064C)
